Relations of Homo sapiens NUDT18 in Comparative Toxicogenomics Database, through Pathway Commons
Gene-to-gene relations here were derived automatically, often by joining two papers through a shared chemical. They need not mean that one gene acts on the other.

NUDT18 has its expression controlled by PPARA [PMID 19710929].
NUDT18 is affected by 2,3,7,8-tetrachlorodibenzodioxine [PMID 20106945, 21215274, 33387578]; 5-aza-2'-deoxycytidine [PMID 23300844]; Arsenic [PMID 32525701]; Arsenic Trioxide [PMID 15761015]; Vitamin E [PMID 19244175]; aristolochic acid A [PMID 33212167]; cadmium dichloride [PMID 21457566]; calcitriol [PMID 21592394]; cisplatin [PMID 23300844, 27392435]; niclosamide [PMID 36318118]; pirinixic acid [PMID 19710929]; rotenone [PMID 29955902]; silicon dioxide [PMID 25351596]; sunitinib [PMID 31533062]; testosterone [PMID 21592394]; triclosan [PMID 30510588]; urethane [PMID 28818685]; valproic acid [PMID 29154799].